Reaction: H2O + Formyl-L-methionyl peptide <-> Formate + Methionyl peptide (SABIO-RK)
KEGG Reaction: R05635
MetaNetX Reaction: MNXR149261
MetaCyc Reaction: 3.5.1.88-RXN

Arabidopsis thaliana: peptide deformylase (EC 3.5.1.88), PDF1B (Q9FUZ2). Source: Distinctive features of the two classes of eukaryotic peptide deformylases (PMID 11733990).
  - H2O + Formyl-L-methionyl peptide => Formate + Methionyl peptide; cofactor Fe2+; rate law Michaelis-Menten; recombinant; pH 7.5, 37 °C; concentration(Formyl-L-methionyl peptide) 0 to 0.001 M, Km(Formyl-L-methionyl peptide) 0.0082 ± 0.0002 M, kcat 13 ± 2 s^-1, kcat/Km(Formyl-L-methionyl peptide) 1600 M^-1 s^-1
  - Formyl-L-methionyl peptide + H2O => Formate + Methionyl peptide; cofactor Ni2+; rate law Michaelis-Menten; recombinant; pH 7.5, 37 °C; kcat/Km(Formyl-L-methionyl peptide) 1.33e+04 ± 1500 M^-1 s^-1, kcat 75 ± 15 s^-1, Km(Formyl-L-methionyl peptide) 0.0056 ± 0.0019 M, concentration(Formyl-L-methionyl peptide) 0 to 0.001 M
  - Formyl-L-methionyl peptide + H2O => Methionyl peptide + Formate; inhibited by Actinonin; cofactor Ni2+
  - H2O + Formyl-L-methionyl peptide => Formate + Methionyl peptide; inhibited by Imino[(5-methoxy-5-oxy-4-[2-(sulfanylmethyl)hexanoyl]aminopentyl)amino]methanaminium. 2,2,2-trifluoroacetate; cofactor Ni2+
  - Formyl-L-methionyl peptide + H2O => Methionyl peptide + Formate; inhibited by TN; cofactor Ni2+
  - H2O + Formyl-L-methionyl peptide => Formate + Methionyl peptide; inhibited by Thiorphan; cofactor Ni2+
  - H2O + Formyl-L-methionyl peptide => Methionyl peptide + Formate; inhibited by NH2-Phe-Arg-beta-naphtylamide; cofactor Ni2+
Arabidopsis thaliana: peptide deformylase (EC 3.5.1.88), PDF1A (Q9FV53). Source: Distinctive features of the two classes of eukaryotic peptide deformylases (PMID 11733990).
  - Formyl-L-methionyl peptide + H2O => Methionyl peptide + Formate; cofactor Zn2+; rate law Michaelis-Menten; recombinant; pH 7.5, 37 °C; Km(Formyl-L-methionyl peptide) 0.00025 ± 7e-05 M, kcat 22 ± 2 s^-1, concentration(Formyl-L-methionyl peptide) 0 to 0.001 M, kcat/Km(Formyl-L-methionyl peptide) 8.8e+04 ± 1.5e+04 M^-1 s^-1
  - Formyl-L-methionyl peptide + H2O => Formate + Methionyl peptide; inhibited by Actinonin; cofactor Zn2+
  - Formyl-L-methionyl peptide + H2O => Methionyl peptide + Formate; inhibited by Imino[(5-methoxy-5-oxy-4-[2-(sulfanylmethyl)hexanoyl]aminopentyl)amino]methanaminium. 2,2,2-trifluoroacetate; cofactor Zn2+
  - Formyl-L-methionyl peptide + H2O => Formate + Methionyl peptide; inhibited by TN; cofactor Zn2+
  - Formyl-L-methionyl peptide + H2O => Formate + Methionyl peptide; inhibited by Thiorphan; cofactor Zn2+
  - H2O + Formyl-L-methionyl peptide => Methionyl peptide + Formate; inhibited by NH2-Phe-Arg-beta-naphtylamide; cofactor Zn2+
Arabidopsis thaliana: peptide deformylase (EC 3.5.1.88), PDF1A (Q9FV53). Source: An unusual peptide deformylase features in the human mitochondrial N-terminal methionine excision pathway (PMID 14532271).
  - Formyl-L-methionyl peptide + H2O => Formate + Methionyl peptide
  - H2O + Formyl-L-methionyl peptide => Methionyl peptide + Formate
  - H2O + Formyl-L-methionyl peptide => Formate + Methionyl peptide
  values for mutant deltaN67, pH 7.5, 37.0 °C: Km(Formyl-L-methionyl peptide) 0.00025 M, kcat(Formyl-L-methionyl peptide) 22 s^-1, kcat/Km(Formyl-L-methionyl peptide) 8.8e+04 M^-1 s^-1
  values for mutant deltaN67 G43C, pH 7.5, 37.0 °C: Km(Formyl-L-methionyl peptide) 0.0001 M, Km(Formyl-L-methionyl peptide) 0.00025 M, kcat(Formyl-L-methionyl peptide) 0.2 s^-1, kcat(Formyl-L-methionyl peptide) 0.19 s^-1, kcat/Km(Formyl-L-methionyl peptide) 2000 M^-1 s^-1, kcat/Km(Formyl-L-methionyl peptide) 740 M^-1 s^-1
  values for mutant deltaN67 L91E, pH 7.5, 37.0 °C: Km(Formyl-L-methionyl peptide) 0.0016 M, kcat(Formyl-L-methionyl peptide) 0.023 s^-1, kcat/Km(Formyl-L-methionyl peptide) 14.5 M^-1 s^-1
  values for mutant deltaN67 G43C/L91E, pH 7.5, 37.0 °C: Km(Formyl-L-methionyl peptide) 0.0007 M, kcat(Formyl-L-methionyl peptide) 0.11 s^-1, kcat/Km(Formyl-L-methionyl peptide) 470 M^-1 s^-1
  values for mutant deltaN67 W125L, pH 7.5, 37.0 °C: kcat/Km(Formyl-L-methionyl peptide) 150 M^-1 s^-1
Escherichia coli: peptide deformylase (EC 3.5.1.88), def (P0A6K3). Source: Distinctive features of the two classes of eukaryotic peptide deformylases (PMID 11733990).
  - Formyl-L-methionyl peptide + H2O => Formate + Methionyl peptide; cofactor Zn2+; rate law Michaelis-Menten; recombinant; pH 7.5, 37 °C; kcat/Km(Formyl-L-methionyl peptide) 80 ± 10 M^-1 s^-1, kcat 5.6 ± 1.5 s^-1, concentration(Formyl-L-methionyl peptide) 0 to 0.001 M, Km(Formyl-L-methionyl peptide) 0.07 ± 0.02 M
  - Formyl-L-methionyl peptide + H2O => Formate + Methionyl peptide; inhibited by Actinonin; concentration(Formyl-L-methionyl peptide) 0.001 M, IC50(Formyl-L-methionyl peptide) 1.8e-08 ± 3e-09 M
Homo sapiens: peptide deformylase (EC 3.5.1.88), PDF (Q9HBH1). Source: An unusual peptide deformylase features in the human mitochondrial N-terminal methionine excision pathway (PMID 14532271).
  - Formyl-L-methionyl peptide + H2O => Formate + Methionyl peptide
  - H2O + Formyl-L-methionyl peptide => Formate + Methionyl peptide
  - Formyl-L-methionyl peptide + H2O => Methionyl peptide + Formate
  - H2O + Formyl-L-methionyl peptide => Methionyl peptide + Formate
  - H2O + Formyl-L-methionyl peptide => Formate + Methionyl peptide; inhibited by Actinonin
  - H2O + Formyl-L-methionyl peptide => Methionyl peptide + Formate; inhibited by Imino[(5-methoxy-5-oxy-4-[2-(sulfanylmethyl)hexanoyl]aminopentyl)amino]methanaminium. 2,2,2-trifluoroacetate
  - H2O + Formyl-L-methionyl peptide => Methionyl peptide + Formate; inhibited by NH2-Phe-Arg-beta-naphtylamide
  values for mutant deltaN19, pH 7.5, 37.0 °C: Km(Formyl-L-methionyl peptide) 0.0024 M, kcat(Formyl-L-methionyl peptide) 0.1 s^-1, kcat/Km(Formyl-L-methionyl peptide) 42 M^-1 s^-1
  values for mutant deltaN39, pH 7.5, 37.0 °C: Km(Formyl-L-methionyl peptide) 0.0015 M, Km(Formyl-L-methionyl peptide) 0.0039 M, kcat(Formyl-L-methionyl peptide) 0.06 s^-1, kcat(Formyl-L-methionyl peptide) 1 s^-1, kcat/Km(Formyl-L-methionyl peptide) 38 M^-1 s^-1, kcat/Km(Formyl-L-methionyl peptide) 250 M^-1 s^-1
  values for mutant deltaN45, pH 7.5, 37.0 °C: Km(Formyl-L-methionyl peptide) 0.0015 M, kcat(Formyl-L-methionyl peptide) 0.057 s^-1, kcat/Km(Formyl-L-methionyl peptide) 38 M^-1 s^-1, kcat/Km(Formyl-L-methionyl peptide) 84 M^-1 s^-1
  values for mutant deltaN62, pH 7.5, 37.0 °C: Km(Formyl-L-methionyl peptide) 0.0015 M, Km(Formyl-L-methionyl peptide) 0.0036 M, Km(Formyl-L-methionyl peptide) 0.0016 M, kcat(Formyl-L-methionyl peptide) 0.11 s^-1, kcat(Formyl-L-methionyl peptide) 0.26 s^-1, kcat(Formyl-L-methionyl peptide) 0.03 s^-1, kcat/Km(Formyl-L-methionyl peptide) 73 M^-1 s^-1, kcat/Km(Formyl-L-methionyl peptide) 72 M^-1 s^-1, kcat/Km(Formyl-L-methionyl peptide) 18 M^-1 s^-1
  values for mutant deltaN62 S47A, pH 7.5, 37.0 °C: Km(Formyl-L-methionyl peptide) 0.0041 M, kcat(Formyl-L-methionyl peptide) 0.4 s^-1, kcat/Km(Formyl-L-methionyl peptide) 100 M^-1 s^-1
  values for mutant deltaN62 E91A, pH 7.5, 37.0 °C: Km(Formyl-L-methionyl peptide) 0.0011 M, kcat(Formyl-L-methionyl peptide) 0.2 s^-1, kcat/Km(Formyl-L-methionyl peptide) 100 M^-1 s^-1
  values for mutant deltaN62 E91L, pH 7.5, 37.0 °C: Km(Formyl-L-methionyl peptide) 0.0026 M, kcat(Formyl-L-methionyl peptide) 0.07 s^-1, kcat/Km(Formyl-L-methionyl peptide) 26 M^-1 s^-1
  values for mutant deltaN62 E91M, pH 7.5, 37.0 °C: Km(Formyl-L-methionyl peptide) 0.0006 M, kcat(Formyl-L-methionyl peptide) 0.04 s^-1, kcat/Km(Formyl-L-methionyl peptide) 69 M^-1 s^-1
  values for mutant deltaN62 W125L, pH 7.5, 37.0 °C: Km(Formyl-L-methionyl peptide) 0.001 M, kcat(Formyl-L-methionyl peptide) 0.015 s^-1, kcat/Km(Formyl-L-methionyl peptide) 16 M^-1 s^-1
  values for mutant deltaN62 C43G/E91L, pH 7.5, 37.0 °C: Km(Formyl-L-methionyl peptide) 0.0009 M, kcat(Formyl-L-methionyl peptide) 2.1 s^-1, kcat/Km(Formyl-L-methionyl peptide) 2300 M^-1 s^-1
  values for mutant deltaN62 S47A/E91L, pH 7.5, 37.0 °C: Km(Formyl-L-methionyl peptide) 0.0012 M, kcat(Formyl-L-methionyl peptide) 0.17 s^-1, kcat/Km(Formyl-L-methionyl peptide) 138 M^-1 s^-1
  values for mutant deltaN62 C43G/S47A/E91L, pH 7.5, 37.0 °C: Km(Formyl-L-methionyl peptide) 0.0029 M, kcat(Formyl-L-methionyl peptide) 18 s^-1, kcat/Km(Formyl-L-methionyl peptide) 6200 M^-1 s^-1, kcat/Km(Formyl-L-methionyl peptide) 2500 M^-1 s^-1
  values for mutant deltaN62 C43G, pH 7.5, 37.0 °C: kcat/Km(Formyl-L-methionyl peptide) 14 M^-1 s^-1
  values for wildtype, pH 7.5, 37.0 °C: kcat/Km(Formyl-L-methionyl peptide) 27 M^-1 s^-1
  values for mutant deltaN39/R13Q, pH 7.5, 37.0 °C: kcat/Km(Formyl-L-methionyl peptide) 193 M^-1 s^-1
  values for mutant deltaN39/R10Q/R11Q, pH 7.5, 37.0 °C: kcat/Km(Formyl-L-methionyl peptide) 564 M^-1 s^-1
Solanum lycopersicum: peptide deformylase (EC 3.5.1.88).
  - H2O + Formyl-L-methionyl peptide => Formate + Methionyl peptide; rate law Michaelis-Menten; recombinant; pH 7.5, 37 °C; kcat/Km(Formyl-L-methionyl peptide) 5.4e+04 ± 9000 M^-1 s^-1, concentration(Formyl-L-methionyl peptide) 0 to 0.001 M, Km(Formyl-L-methionyl peptide) 0.00027 ± 7e-05 M, kcat 15 ± 1 s^-1
Solanum lycopersicum: peptide deformylase (EC 3.5.1.88), PDF1B (Q9FV54). Source: An unusual peptide deformylase features in the human mitochondrial N-terminal methionine excision pathway (PMID 14532271).
  - H2O + Formyl-L-methionyl peptide => Methionyl peptide + Formate
  values for wildtype, pH 7.5, 37.0 °C: kcat/Km(Formyl-L-methionyl peptide) 900 M^-1 s^-1